# GmuR regulon

Organism: Geobacillus kaustophilus HTA426
Source: RegPrecise 3
Regulator type: Transcription factor
Regulation mode: repressor
Size: 5 genes in 1 operons
Method: comparative genomics reconstruction; positions are relative to the first gene's start codon

Regulated operons:
Operon gmuB-gmuA-gmuC-gmuD-gmuR
  Site: TAAATGACTAGACAAATA at -91 (score 6.1)
  gmuB (GK1859): Glucomannan-related PTS system, IIB component (EC 2.7.1.69)
  gmuA (GK1858): Glucomannan-related PTS system, IIA component (EC 2.7.1.69)
  gmuC (GK1857): Glucomannan-related PTS system, IIC component (EC 2.7.1.69)
  gmuD (GK1856): 6-phospho-beta-glucosidase
  gmuR (GK1855): Transcriptional regulator of glucomannan utilization, GntR family

Biological process: Glucomannan utilization
Regulator family: GntR/Others
Regulator locus tag: GK1855
Regulog: GmuR - Bacillales
